Causal activity model. Organism: Drosophila melanogaster.

1. UDP-glucuronate decarboxylase activity, enabled by Uxs [GO_REF:0000024]
   UDP-alpha-D-glucuronate(3-) => UDP-alpha-D-xylose(2-)
   occurs in: Golgi membrane [GO_REF:0000024]
   part of: UDP-D-xylose biosynthetic process [PMID 27129198]
2. UDP-glucuronate transmembrane transporter activity, enabled by frc [PMID 11533660]
   UDP-alpha-D-glucuronate(3-) => UDP-alpha-D-glucuronate(3-) [FB:FBrf0138544, PMID 11533660]
   occurs in: Golgi medial cisterna [PMID 22251795]
   part of: UDP-glucuronate transmembrane transport [PMID 11533660]
3. UDP-glucose 6-dehydrogenase activity, enabled by sgl [PMID 10806213]
   occurs in: cytosol [GO_REF:0000111]
   output: UDP-alpha-D-glucuronate(3-) [FB:FBrf0128668, PMID 10806213]
   part of: UDP-glucuronate biosynthetic process [PMID 9862465]

Gene products: Uxs, frc, sgl

Model: UDP-D-xylose biosynthetic process (Dmel)